Pathway figure: Biosynthetic pathway to dTDP-D-olivose, dTDP-L-rhodinose as sugar components of urdamycin A
Paper: Surprising production of a new urdamycin derivative by S. fradiae ΔurdQ/R. M. Fedoryshyn, et al. J Biotechnol. ;130(1):32-38. PMC2880504, F1

Caption: Biosynthetic pathway to dTDP-D-olivose, dTDP-L-rhodinose as sugar components of urdamycin A. A pathway to dTDP-L-olivose catalyzed by OleL and OleU is also shown.
